Candidate Homo sapiens genes, from OCR of the figure and alias matching: STAT3, POMC, ARC

Caption: Model for the mechanism of regulation of glucose metabolism in muscle and liver by leptin in the VMH. Ob-Rb in the VMH plays a key role in the regulation of glucose metabolism and insulin sensitivity in muscle and liver by leptin. Leptin-activated MEK-ERK signaling in the VMH increases insulin sensitivity and glucose utilization in red muscle through activation of MCR in the VMH. Ob-Rb–expressing VMH neurons likely activate POMC neurons either in the ARC itself () or at their synaptic connections with VMH neurons through the MEK-ERK pathway. The MEK-ERK pathway then stimulates synaptic plasticity for POMC neurons and MCR-expressing neurons in the VMH. Whereas other brain sites may contribute to the leptin-induced enhancement of the suppressive effect of insulin on hepatic glucose production, leptin-activated STAT3 signaling in the VMH mediates this enhancement by inhibiting glycogen phosphorylase a activity in liver. 3V, third ventricle.
Paper: Extracellular Signal–Regulated Kinase in the Ventromedial Hypothalamus Mediates Leptin-Induced Glucose Uptake in Red-Type Skeletal Muscle. Chitoku Toda, et al. Diabetes. 2013 Jul;62(7):2295-2307. PMC3712028, F7
Pathway figure: Model for the mechanism of regulation of glucose metabolism in muscle and liver by leptin in the VMH
